phospholipid desaturation

Organisms with evidence: Arabidopsis thaliana
Source: PlantCyc 17.0

Reaction steps:
1. 1-oleoyl-2-oleoyl-phosphatidylcholine + dioxygen + 2 ferrocytochrome b5 + 2 H+ => 1-linoleoyl-2-oleoyl-phosphatidylcholine + 2 H2O + 2 ferricytochrome b5 (EC 1.14.19.22; RXN-8320)
   enzyme: ω-6-oleate desaturase [Arabidopsis thaliana], encoded by fad2 (AT3G12120); located in endoplasmic reticulum; evidence: PMID 8685264. Note: This is the ER oleate desaturase. It introduces a second double bond in linoleate in linoleate-containing phosphatidylcholine, an important extra-plastidial membrane lipid.
2. 1-linoleoyl-2-oleoyl-phosphatidylcholine + dioxygen + 2 ferrocytochrome b5 + 2 H+ => phosphatidylcholine (1-18:3-2-18:1) + 2 H2O + 2 ferricytochrome b5 (EC 1.14.19.25; RXN-8321)
   enzyme: linoleate desaturase [Arabidopsis thaliana], encoded by AT2G29980; located in endoplasmic reticulum; evidence: PMID 8102138. Note: ER linoleate desaturase introduces a third double bond (delta-15) in linolenate in linolenate-containing phosphatidylcholine, an important extra-plastidial membrane lipid.
3. phosphatidylcholine (1-18:3-2-18:1) + dioxygen + 2 ferrocytochrome b5 + 2 H+ => 1-α-linolenoyl-2-linoleoyl-phosphatidylcholine + 2 H2O + 2 ferricytochrome b5 (EC 1.14.19.22; RXN-8330)
   enzyme: ω-6-oleate desaturase [Arabidopsis thaliana], encoded by fad2 (AT3G12120); located in endoplasmic reticulum; evidence: PMID 8685264. Note: This is the ER oleate desaturase. It introduces a second double bond in linoleate in linoleate-containing phosphatidylcholine, an important extra-plastidial membrane lipid.
4. 1-oleoyl-2-oleoyl-phosphatidylcholine + dioxygen + 2 ferrocytochrome b5 + 2 H+ => 1-oleoyl-2-linoleoyl-phosphatidylcholine + 2 H2O + 2 ferricytochrome b5 (EC 1.14.19.22; RXN-8327)
   enzyme: ω-6-oleate desaturase [Arabidopsis thaliana], encoded by fad2 (AT3G12120); located in endoplasmic reticulum; evidence: PMID 8685264. Note: This is the ER oleate desaturase. It introduces a second double bond in linoleate in linoleate-containing phosphatidylcholine, an important extra-plastidial membrane lipid.
5. 1-oleoyl-2-linoleoyl-phosphatidylcholine + dioxygen + 2 ferrocytochrome b5 + 2 H+ => phosphatidylcholine (1-18:2-2-18:2) + 2 H2O + 2 ferricytochrome b5 (EC 1.14.19.22; RXN-8322)
   enzyme: ω-6-oleate desaturase [Arabidopsis thaliana], encoded by fad2 (AT3G12120); located in endoplasmic reticulum; evidence: PMID 8685264. Note: This is the ER oleate desaturase. It introduces a second double bond in linoleate in linoleate-containing phosphatidylcholine, an important extra-plastidial membrane lipid.
6. phosphatidylcholine (1-18:2-2-18:2) + dioxygen + 2 ferrocytochrome b5 + 2 H+ => 1-α-linolenoyl-2-linoleoyl-phosphatidylcholine + 2 H2O + 2 ferricytochrome b5 (EC 1.14.19.25; RXN-8323)
   enzyme: linoleate desaturase [Arabidopsis thaliana], encoded by AT2G29980; located in endoplasmic reticulum; evidence: PMID 8102138. Note: ER linoleate desaturase introduces a third double bond (delta-15) in linolenate in linolenate-containing phosphatidylcholine, an important extra-plastidial membrane lipid.
7. 1-α-linolenoyl-2-linoleoyl-phosphatidylcholine + dioxygen + 2 ferrocytochrome b5 + 2 H+ => 1-α-linolenoyl-2-α-linolenoyl-phosphatidylcholine + 2 H2O + 2 ferricytochrome b5 (EC 1.14.19.25; RXN-8331)
   enzyme: linoleate desaturase [Arabidopsis thaliana], encoded by AT2G29980; located in endoplasmic reticulum; evidence: PMID 8102138. Note: ER linoleate desaturase introduces a third double bond (delta-15) in linolenate in linolenate-containing phosphatidylcholine, an important extra-plastidial membrane lipid.
   follows step 3
8. 1-oleoyl-2-linoleoyl-phosphatidylcholine + dioxygen + 2 ferrocytochrome b5 + 2 H+ => phosphatidylcholine (1-18:1-2-18:3) + 2 H2O + 2 ferricytochrome b5 (EC 1.14.19.25; RXN-8326)
   enzyme: linoleate desaturase [Arabidopsis thaliana], encoded by AT2G29980; located in endoplasmic reticulum; evidence: PMID 8102138. Note: ER linoleate desaturase introduces a third double bond (delta-15) in linolenate in linolenate-containing phosphatidylcholine, an important extra-plastidial membrane lipid.
   follows step 4
9. phosphatidylcholine (1-18:1-2-18:3) + dioxygen + 2 ferrocytochrome b5 + 2 H+ => 1-linoleoyl-2-α-linolenoyl-phosphatidylcholine + 2 H2O + 2 ferricytochrome b5 (EC 1.14.19.22; RXN-8324)
   enzyme: ω-6-oleate desaturase [Arabidopsis thaliana], encoded by fad2 (AT3G12120); located in endoplasmic reticulum; evidence: PMID 8685264. Note: This is the ER oleate desaturase. It introduces a second double bond in linoleate in linoleate-containing phosphatidylcholine, an important extra-plastidial membrane lipid.
10. 1-linoleoyl-2-oleoyl-phosphatidylcholine + dioxygen + 2 ferrocytochrome b5 + 2 H+ => phosphatidylcholine (1-18:2-2-18:2) + 2 H2O + 2 ferricytochrome b5 (EC 1.14.19.22; RXN-8328)
   enzyme: ω-6-oleate desaturase [Arabidopsis thaliana], encoded by fad2 (AT3G12120); located in endoplasmic reticulum; evidence: PMID 8685264. Note: This is the ER oleate desaturase. It introduces a second double bond in linoleate in linoleate-containing phosphatidylcholine, an important extra-plastidial membrane lipid.
   follows step 1
11. phosphatidylcholine (1-18:2-2-18:2) + dioxygen + 2 ferrocytochrome b5 + 2 H+ => 1-linoleoyl-2-α-linolenoyl-phosphatidylcholine + 2 H2O + 2 ferricytochrome b5 (EC 1.14.19.25; RXN-8329)
   enzyme: linoleate desaturase [Arabidopsis thaliana], encoded by AT2G29980; located in endoplasmic reticulum; evidence: PMID 8102138. Note: ER linoleate desaturase introduces a third double bond (delta-15) in linolenate in linolenate-containing phosphatidylcholine, an important extra-plastidial membrane lipid.
   follows step 5
12. 1-linoleoyl-2-α-linolenoyl-phosphatidylcholine + dioxygen + 2 ferrocytochrome b5 + 2 H+ => 1-α-linolenoyl-2-α-linolenoyl-phosphatidylcholine + 2 H2O + 2 ferricytochrome b5 (EC 1.14.19.25; RXN-8325)
   enzyme: linoleate desaturase [Arabidopsis thaliana], encoded by AT2G29980; located in endoplasmic reticulum; evidence: PMID 8102138. Note: ER linoleate desaturase introduces a third double bond (delta-15) in linolenate in linolenate-containing phosphatidylcholine, an important extra-plastidial membrane lipid.
   follows step 9
13. 1-oleoyl-2-palmitoyl-phosphatidylglycerol + dioxygen + 2 reduced ferredoxin [iron-sulfur] cluster + 2 H+ => 1-linoleoyl-2-palmitoyl-phosphatidylglycerol + 2 H2O + 2 oxidized ferredoxin [iron-sulfur] cluster (EC 1.14.19.23; RXN-8316)
   enzyme: ω-6 fatty acid desaturase [Arabidopsis thaliana], encoded by fad6 (AT4G30950); located in chloroplast; evidence: PMID 7846158, 10677432. Note: Chloroplast omega-6 desaturase is necessary for desaturating 16:1 and 18:1 fatty acids to 16:2 and 18:2 on all 16:1- or 18:1-containing chloroplast membrane lipids including phosphatidyl glycerol, monogalactosyldiacylglycerol, digalactosyldiaclyglycerol, and sulfoguinovosyldiacylglycerol. However the further desaturated products of phosphatidylglycerol are minor components of the chloroplast membrane lipid pool.
   enzyme: omega-6 fatty acid desaturase [Chlamydomonas reinhardtii], encoded by FAD6B (CHLREDRAFT_174831); evidence: PMID 17932292, 9498569. Note: Omega-6 fatty acid desaturase-like protein, protein similar to the DES6 described in AB007640 MapMan: 11.2.4 lipid metabolism.FA desaturation.omega 6 desaturase
   enzyme: omega-6 desaturase [Chlamydomonas reinhardtii], encoded by DES6 (CHLREDRAFT_56668); evidence: PMID 17932292, 9498569, 18545969. Note: DES6, omega-6-FAD, chloroplast isoform MapMan: 11.2.4 lipid metabolism.FA desaturation.omega 6 desaturase ProMEX peptides
14. 1-linoleoyl-2-palmitoyl-phosphatidylglycerol + dioxygen + 2 reduced ferredoxin [iron-sulfur] cluster + 2 H+ => 1-α-linolenoyl-2-palmitoyl-phosphatidylglycerol + 2 H2O + 2 oxidized ferredoxin [iron-sulfur] cluster (EC 1.14.19.35; RXN-8317)
   enzyme: ω-3 fatty acid desaturase [Arabidopsis thaliana], gene not recorded; located in chloroplast; evidence: PMID 8226956. Note: Chloroplast omega-3 desaturase desaturates 16:2 and 18:2 fatty acids to 16:3 and 18:3 on all 16:2- or 18:2-containing chloroplast membrane lipids including phosphatidylglycerol, monogalactosyldiacylglycerol, digalactosyldiaclyglycerol, and sulfoguinovosyldiacylglycerol. However, the further desaturated products of phosphatidylglycerol are minor composites of the chloroplast membrane lipid pool.
   enzyme: ω-3 fatty acid desaturase [Arabidopsis thaliana], gene not recorded; located in chloroplast; evidence: PMID 7846164. Note: Fad8-encoded fatty acid desaturase is functionally equivalent to fad7-encoded desaturase. The fad8 gene expression is low temperature induced.
15. 1-α-linolenoyl-2-palmitoyl-phosphatidylglycerol + dioxygen + 2 reduced ferredoxin [iron-sulfur] cluster + 2 H+ => 1-α-linolenoyl-2-(3E)-hexadecenoyl-phosphatidylglycerol + 2 H2O + 2 oxidized ferredoxin [iron-sulfur] cluster (EC 1.14.19.43; RXN-8319)
   enzyme: palmitate trans-delta3 desaturase [Arabidopsis thaliana], encoded by fad4 (AT4G27030); located in chloroplast; evidence: PMID 19682287. Note: Palmitate desaturase is highly substrate specific. It introduces a delta-3 trans double bond at palmitate at the sn-2 position of phosphatidylglycerol. Another palmitate desaturase encoded by fad5 is also highly substrate specific which introduces a delta-7 double bond at palmitate at the sn-2 position of monogalactosyldiacylglycerol. The FAD4 gene has recently been cloned.
16. 1-oleoyl-2-palmitoyl-phosphatidylglycerol + dioxygen + 2 reduced ferredoxin [iron-sulfur] cluster + 2 H+ => 1-oleoyl-2-(3E)-hexadecenoyl-phosphatidylglycerol + 2 H2O + 2 oxidized ferredoxin [iron-sulfur] cluster (EC 1.14.19.43; RXN-1725)
   enzyme: palmitate trans-delta3 desaturase [Arabidopsis thaliana], encoded by fad4 (AT4G27030); located in chloroplast; evidence: PMID 19682287. Note: Palmitate desaturase is highly substrate specific. It introduces a delta-3 trans double bond at palmitate at the sn-2 position of phosphatidylglycerol. Another palmitate desaturase encoded by fad5 is also highly substrate specific which introduces a delta-7 double bond at palmitate at the sn-2 position of monogalactosyldiacylglycerol. The FAD4 gene has recently been cloned.
17. 1-oleoyl-2-(3E)-hexadecenoyl-phosphatidylglycerol + dioxygen + 2 reduced ferredoxin [iron-sulfur] cluster + 2 H+ => 1-linoleoyl-2-(3E)-hexadecenoyl-phosphatidylglycerol + 2 H2O + 2 oxidized ferredoxin [iron-sulfur] cluster (EC 1.14.19.23; RXN-1726)
   enzyme: omega-6 fatty acid desaturase [Arabidopsis thaliana], encoded by fad6 (AT4G30950); located in chloroplast; evidence: PMID 7846158, 10677432. Note: Chloroplast omega-6 desaturase is necessary for desaturating 16:1 and 18:1 fatty acids to 16:2 and 18:2 on all 16:1- or 18:1-containing chloroplast membrane lipids including phosphatidyl glycerol, monogalactosyldiacylglycerol, digalactosyldiaclyglycerol, and sulfoguinovosyldiacylglycerol. However the further desaturated products of phosphatidylglycerol are minor components of the chloroplast membrane lipid pool.
   enzyme: omega-6 fatty acid desaturase [Chlamydomonas reinhardtii], encoded by FAD6B (CHLREDRAFT_174831); evidence: PMID 17932292, 9498569. Note: Omega-6 fatty acid desaturase-like protein, protein similar to the DES6 described in AB007640 MapMan: 11.2.4 lipid metabolism.FA desaturation.omega 6 desaturase
   enzyme: omega-6 desaturase [Chlamydomonas reinhardtii], encoded by DES6 (CHLREDRAFT_56668); evidence: PMID 17932292, 9498569, 18545969. Note: DES6, omega-6-FAD, chloroplast isoform MapMan: 11.2.4 lipid metabolism.FA desaturation.omega 6 desaturase ProMEX peptides
18. 1-linoleoyl-2-palmitoyl-phosphatidylglycerol + dioxygen + 2 reduced ferredoxin [iron-sulfur] cluster + 2 H+ => 1-linoleoyl-2-(3E)-hexadecenoyl-phosphatidylglycerol + 2 H2O + 2 oxidized ferredoxin [iron-sulfur] cluster (EC 1.14.19.43; RXN-8318)
   enzyme: palmitate trans-delta3 desaturase [Arabidopsis thaliana], encoded by fad4 (AT4G27030); located in chloroplast; evidence: PMID 19682287. Note: Palmitate desaturase is highly substrate specific. It introduces a delta-3 trans double bond at palmitate at the sn-2 position of phosphatidylglycerol. Another palmitate desaturase encoded by fad5 is also highly substrate specific which introduces a delta-7 double bond at palmitate at the sn-2 position of monogalactosyldiacylglycerol. The FAD4 gene has recently been cloned.
   follows step 13
19. 1-linoleoyl-2-(3E)-hexadecenoyl-phosphatidylglycerol + dioxygen + 2 reduced ferredoxin [iron-sulfur] cluster + 2 H+ => 1-α-linolenoyl-2-(3E)-hexadecenoyl-phosphatidylglycerol + 2 H2O + 2 oxidized ferredoxin [iron-sulfur] cluster (EC 1.14.19.35; RXN-1727)
   enzyme: omega-3 fatty acid desaturase [Arabidopsis thaliana], gene not recorded; located in chloroplast; evidence: PMID 8226956. Note: Chloroplast omega-3 desaturase desaturates 16:2 and 18:2 fatty acids to 16:3 and 18:3 on all 16:2- or 18:2-containing chloroplast membrane lipids including phosphatidylglycerol, monogalactosyldiacylglycerol, digalactosyldiaclyglycerol, and sulfoguinovosyldiacylglycerol. However, the further desaturated products of phosphatidylglycerol are minor composites of the chloroplast membrane lipid pool.
   enzyme: omega-3 fatty acid desaturase [Arabidopsis thaliana], gene not recorded; located in chloroplast; evidence: PMID 7846164. Note: Fad8-encoded fatty acid desaturase is functionally equivalent to fad7-encoded desaturase. The fad8 gene expression is low temperature induced.
   follows step 17
20. 1-palmitoyl-2-oleoyl-phosphatidylcholine + dioxygen + 2 ferrocytochrome b5 + 2 H+ => 1-palmitoyl-2-linoleoyl-phosphatidylcholine + 2 H2O + 2 ferricytochrome b5 (EC 1.14.19.22; RXN-8360)
   enzyme: ω-6 oleate desaturase [Arabidopsis thaliana], encoded by fad2 (AT3G12120); located in endoplasmic reticulum; evidence: PMID 8685264. Note: This is the ER oleate desaturase. It introduces a second double bond in linoleate in linoleate-containing phosphatidylcholine, an important extra-plastidial membrane lipid.
21. 1-palmitoyl-2-linoleoyl-phosphatidylcholine + dioxygen + 2 ferrocytochrome b5 + 2 H+ => 1-palmitoyl-2-α-linolenoyl-phosphatidylcholine + 2 H2O + 2 ferricytochrome b5 (EC 1.14.19.25; RXN-8361)
   enzyme: linoleate desaturase [Arabidopsis thaliana], encoded by AT2G29980; located in endoplasmic reticulum; evidence: PMID 8102138. Note: ER linoleate desaturase introduces a third double bond (delta-15) in linolenate in linolenate-containing phosphatidylcholine, an important extra-plastidial membrane lipid.

Genes (6): fad2, AT2G29980, fad6, FAD6B, DES6, fad4

Identifier: PWY-762
Pathway class: Phospholipid Biosynthesis
Linked pathways: 1-palmitoyl-2-oleoyl-phosphatidylcholine -> superpathway of phospholipid biosynthesis II (plants); 1-oleoyl-2-oleoyl-phosphatidylcholine -> superpathway of phospholipid biosynthesis II (plants); 1-oleoyl-2-palmitoyl-phosphatidylglycerol -> superpathway of phospholipid biosynthesis II (plants)
Expected taxonomic range: Embryophyta
References: PMID 10677432

Summary:
Fatty acids constitute a major component of plant membranes in the form of glycerolipids, mainly phosphoglycerolipids and glycosylglycerolipids. The majority of them have C16 or C18 carbon chains and are attached to the sn-1 and sn-2 positions of the glycerol backbone. In Arabidopsis, the major fatty acids are C16:0, C16:1, C16:2, C16:3, C18:1, C18:2, and C18:3. Unsaturated fatty acids are significant to membrane functions such as photosynthesis and cold tolerance. C16:3 and C18:3 together make up more than 90% of the fatty acid content of monogalactosyldiacylglycerol (MGDG), a major glycosylglycerolipid of leaf chloroplast membranes. C18:1 is desaturated from C18:0 in the form of stearoyl-ACP (oleate biosynthesis I (plants)) and is subsequently incorporated into glycerolipids. The rest of the unsaturated fatty acids, C16:1, C16:2, C16:3, C18:2 and C18:3, on the other hand, are desaturated from C16:0 or C18:1 after C16:0 and C18:1 are incorporated into glycerolipids. These latter desaturation processes are catalyzed by membrane-bound fatty acid desaturases, and occur in chloroplasts and ER. Fatty acid desaturation is best studied in Arabidopsis using desaturase mutants. The desaturation of phosphatidylglycerol occurs in the chloroplast, and the desaturation of phosphatidylcholine occurs in the ER. Note that desaturation occurs on both sn-1 and sn-2 acyl chains, and that the order of the desaturation steps on one chain versus the other is not known. Here, all the possible steps are presented.
